Organism: Nocardioides sp. (strain ATCC BAA-499 / JS614)

Sub-pathway: AMP from IMP
Step 1 of 2: Adenylosuccinate synthetase, gene purA (Noca_4344), UniProt A1SPV6, EC 6.3.4.4
  IMP + L-aspartate + GTP = N(6)-(1,2-dicarboxyethyl)-AMP + GDP + phosphate + 2 H(+) [RHEA:15753]
  Cofactors: Mg(2+)
  Location: Cytoplasm
  Function: Plays an important role in the de novo pathway of purine nucleotide biosynthesis. Catalyzes the first committed step in the biosynthesis of AMP from IMP.
  Evidence for the pathway: by sequence model

Pathway: AMP biosynthesis via de novo pathway (purine metabolism) in Nocardioides sp. (strain ATCC BAA-499 / JS614).
